rosemary oil
Caenorhabditis elegans, Comparative Toxicogenomics Database, MeSH C053775

Rosemary oil results in increased expression of mRNA:
- cyp-14A3, gcs-1, gpx-6, gst-4, hsp-4, sod-3, sod-4 (PMID 33159585)

Rosemary oil affects the localization of protein:
- daf-16, skn-1 (PMID 33159585)

Rosemary oil results in decreased expression of mRNA:
- cyp-37A1 (PMID 33159585)

Interactions in context:
- BUS-5 protein affects the reaction [rosemary oil results in decreased expression of CYP-37A1 mRNA] (PMID 33159585)
- BUS-5 protein affects the reaction [rosemary oil results in increased expression of CYP-14A3 mRNA] (PMID 33159585)
- BUS-5 protein affects the reaction [rosemary oil results in increased expression of GCS-1 mRNA] (PMID 33159585)
- BUS-5 protein affects the reaction [rosemary oil results in increased expression of GPX-6 mRNA] (PMID 33159585)
- BUS-5 protein affects the reaction [rosemary oil results in increased expression of GST-4 mRNA] (PMID 33159585)
- BUS-5 protein affects the reaction [rosemary oil results in increased expression of HSP-4 mRNA] (PMID 33159585)
- BUS-5 protein affects the reaction [rosemary oil results in increased expression of SOD-3 mRNA] (PMID 33159585)
- BUS-5 protein affects the susceptibility to rosemary oil (PMID 33159585)

Effects on cell and tissue processes:
- [BUS-5 protein affects cellular response to chemical stimulus] which affects the susceptibility to rosemary oil, in Body Regions (PMID 33159585)
- BUS-5 protein affects the reaction [rosemary oil results in decreased multicellular organismal reproductive process] (PMID 33159585)
- rosemary oil results in decreased multicellular organismal reproductive process (PMID 33159585)
- BUS-5 protein affects the reaction [rosemary oil results in decreased reproduction] (PMID 33159585)
- rosemary oil results in decreased reproduction (PMID 33159585)
